Scheme of ErbB dimers related MAPK and PI3K pathway activation
Boolean ErbB network reconstructions and perturbation simulations reveal individual drug response in different breast cancer cell lines. Silvia Von der Heyde, et al. BMC Syst Biol. 2014;8:75-75. PMC4087127, Figure 2

Scheme of ErbB dimers related MAPK and PI3K pathway activation. The figure depicts the different homo- and heterodimers of ErbB receptors, induced upon activation via the ligands EGF or HRG. The active dimers then initialise the MAPK and PI3K signalling cascades. The orange (PI3K) and green (MAPK) arrows denote, which dimer activates which pathway.

Automatic matches of the figure's words to Homo sapiens gene names (unchecked): HRG, EGF, ERBB3, ERBB2, PDK1, MTOR, RPS6
